Pathway figure: Simplified overview of the cAMP/PKA/CREB pathway in the control of GH synthesis and secretion in somatotrophs
Paper: A Comparative Update on the Neuroendocrine Regulation of Growth Hormone in Vertebrates. Emilio J. Vélez, et al. Front Endocrinol (Lausanne). 2020;11:614981. PMC7940767, F2
Text mining of the figure suggests these Homo sapiens genes: GHRH, GHRHR, GIP

Caption: Simplified overview of the cAMP/PKA/CREB pathway in the control of GH synthesis and secretion in somatotrophs. The modulation of GH synthesis starts with the activation of GPCRs and the control of the activity of the adenylyl cyclase (AC) enzyme by the action of either stimulatory Gα (Gαs) or inhibitory (Gαi) subunits. The activation of AC increases cAMP levels, which activates the protein kinase A (PKA). CREB is one of its targets, and phosphorylated CREB can stimulate the expression of the transcription factor pit–1, which upregulates GH mRNAs. The stimulation of phosphodiesterases (PDE) by PKA could elicit a negative feedback, limiting cAMP levels. The activation of adenylyl cyclase and the protein lipase C (PLC) induced by GHRH causes the rise in either cAMP or IP3, respectively, stimulating the calcium (Ca2+) influx, which in turn potentiates the exocytosis and release of GH. This mechanism involves the activation of Na+ channels to depolarize the plasma membrane to regulate Ca2+ influx by Ca2+–channels, and the mobilization of Ca2+ from the endoplasmic reticulum. It was reported that cGMP could stimulate GH release independently of cAMP. Otherwise, the limitation of cAMP levels and the activation of K+ channels reduce the secretion of GH. Figure created with BioRender.com tools.
